Relations of Homo sapiens GK2 in Recon X, through Pathway Commons
These relations were computed from reaction records, so a cited paper may support only one of the underlying steps.

GK2 catalyses a step that follows the step catalysed by DHFR [PMID 6753936, 6815419, 8916913, 9693960, 11716357]; MGLL [PMID 1249056, 3955067, 7295321, 9495531, 11470505, 15272052 and 6 more].
GK2 catalyses a step that precedes the step catalysed by CFAP410 [PMID 340460, 2115809, 2923620, 3338458, 8401296, 8549872 and 5 more]; GPD1 [PMID 7772607, 11385633]; GPD2 [PMID 8549872, 11385633]; MARK1 [PMID 340460, 2115809, 2923620, 3338458, 8401296, 8549872 and 5 more]; PFKL [PMID 340460, 2115809, 2923620, 3338458, 8401296, 8549872 and 5 more]; PFKM [PMID 340460, 2115809, 2923620, 3338458, 8401296, 8549872 and 5 more]; PFKP [PMID 340460, 2115809, 2923620, 3338458, 8401296, 8549872 and 5 more]; PGS1 [PMID 10799718].
GK2 controls consumption of glycerol [PMID 7987308, 15845384].
GK2 controls production of sn-glycerol 3-phosphate(2-) [PMID 7987308, 15845384].